Eduati2020 (SBML model, repository IlyaLab/BNMPy)


Species
- TNF: GeneID 7124
- TNFRs: GeneID 7132
- complexI: GeneID 8737; GeneID 8717; GeneID 7186
- NFkB: GeneID 4790
- cFLIP: GeneID 8837
- complexIIA: GeneID 8737; GeneID 8717; GeneID 8772; GeneID 841
- complexIIB: GeneID 8737; GeneID 8717; GeneID 8772; GeneID 841; GeneID 8837
- cIAPs: GeneID 329
- NIK: GeneID 9020
- Cas6: GeneID 839
- Akt: GeneID 207
- A20: GeneID 7128
- IKKs: GeneID 3551
- IkB: GeneID 638
- MEKK1: GeneID 4214
- JNKK: GeneID 6416
- Cas8: GeneID 841
- APC: GeneID 324
- Cas7: GeneID 840
- Cas12: GeneID 100506742
- Cas3: GeneID 836
- Cas9: GeneID 842
- Apaf1: GeneID 317
- Mito
- p53: GeneID 7157
- JNK: GeneID 5599
- BclX: GeneID 598
- BAD: GeneID 572
- Mdm2: GeneID 4193
- BID: GeneID 637
- EGF: GeneID 1950
- EGFR: GeneID 1956
- PI3K: GeneID 5290; GeneID 5291; GeneID 5293; GeneID 5294
- PTEN: GeneID 5728
- PIP3
- PDPKa: GeneID 5170
- PDPK1: GeneID 5170
- AktP: GeneID 207
- AktM: GeneID 207
- SOS: GeneID 6654
- RAS: GeneID 3845
- RAF: GeneID 5894
- MEK: GeneID 5609
- ERK: GeneID 5594
- RSK: GeneID 6195
- JAK
- STAT

Logical rules
- TNF: otherwise 0
- complexI: level 1 if TNFRs = 1; otherwise 0
   inputs: TNFRs (activates)
- NFkB: level 1 if NIK = 1 or IkB = 0; otherwise 0
   inputs: NIK (activates), IkB (inhibits)
- cFLIP: level 1 if NFkB = 1; otherwise 0
   inputs: NFkB (activates)
- complexIIA: level 1 if complexI = 1 or cFLIP = 0; otherwise 0
   inputs: complexI (activates), cFLIP (inhibits)
- complexIIB: level 1 if complexI = 1 or cIAPs = 0; otherwise 0
   inputs: complexI (activates), cIAPs (inhibits)
- cIAPs: level 1 if NFkB = 1 or Mito = 0 or Cas3 = 0 and Cas6 = 0; otherwise 0
   inputs: NFkB (activates), Mito (inhibits), Cas3 (inhibits), Cas6 (inhibits)
- NIK: level 1 if cIAPs = 0; otherwise 0
   inputs: cIAPs (inhibits)
- Cas6: level 1 if Cas3 = 1 or cIAPs = 0; otherwise 0
   inputs: Cas3 (activates), cIAPs (inhibits)
- Akt: level 1 if AktP = 1 and AktM = 1; otherwise 0
   inputs: AktP (activates), AktM (activates)
- A20: level 1 if NFkB = 1; otherwise 0
   inputs: NFkB (activates)
- IKKs: level 1 if complexI = 1 or Akt = 1 or A20 = 0 or PDPK1 = 1; otherwise 0
   inputs: complexI (activates), Akt (activates), A20 (inhibits), PDPK1 (activates)
- IkB: level 1 if IKKs = 0 or NFkB = 1; otherwise 0
   inputs: IKKs (inhibits), NFkB (activates)
- MEKK1: level 1 if complexI = 1 or RAS = 1; otherwise 0
   inputs: complexI (activates), RAS (activates)
- JNKK: level 1 if MEKK1 = 1 or Akt = 0; otherwise 0
   inputs: MEKK1 (activates), Akt (inhibits)
- Cas8: level 1 if complexIIA = 1 or complexIIB = 1 or Cas6 = 1; otherwise 0
   inputs: complexIIA (activates), complexIIB (activates), Cas6 (activates)
- APC: level 1 if cIAPs = 0 or Cas9 = 1 and Apaf1 = 1 and Mito = 1; otherwise 0
   inputs: cIAPs (inhibits), Cas9 (activates), Apaf1 (activates), Mito (activates)
- Cas7: level 1 if Cas8 = 1 or APC = 1 or cIAPs = 0; otherwise 0
   inputs: Cas8 (activates), APC (activates), cIAPs (inhibits)
- Cas12: level 1 if Cas7 = 1; otherwise 0
   inputs: Cas7 (activates)
- Cas3: level 1 if Cas8 = 1 or APC = 1 or Cas6 = 1 or cIAPs = 0; otherwise 0
   inputs: Cas8 (activates), APC (activates), Cas6 (activates), cIAPs (inhibits)
- Cas9: level 1 if Cas12 = 1 or Cas3 = 1 or Akt = 0 or cIAPs = 0 or ERK = 0; otherwise 0
   inputs: Cas12 (activates), Cas3 (activates), Akt (inhibits), cIAPs (inhibits), ERK (inhibits)
- Apaf1: level 1 if p53 = 1; otherwise 0
   inputs: p53 (activates)
- Mito: level 1 if BID = 1 or BclX = 0; otherwise 0
   inputs: BID (activates), BclX (inhibits)
- p53: level 1 if JNK = 1 or Mdm2 = 0 or ERK = 1; otherwise 0
   inputs: JNK (activates), Mdm2 (inhibits), ERK (activates)
- JNK: level 1 if JNKK = 1; otherwise 0
   inputs: JNKK (activates)
- BclX: level 1 if NFkB = 1 or p53 = 0 or BAD = 0 or STAT = 1; otherwise 0
   inputs: NFkB (activates), p53 (inhibits), BAD (inhibits), STAT (activates)
- BAD: level 1 if p53 = 1 or Akt = 0 or RSK = 0; otherwise 0
   inputs: p53 (activates), Akt (inhibits), RSK (inhibits)
- Mdm2: level 1 if Akt = 1 or p53 = 1; otherwise 0
   inputs: Akt (activates), p53 (activates)
- BID: level 1 if BclX = 0 or p53 = 1 and JNK = 1 or p53 = 1 and Cas8 = 1; otherwise 0
   inputs: BclX (inhibits), p53 (activates), JNK (activates), p53 (activates), Cas8 (activates)
- EGF: otherwise 0
- PI3K: level 1 if EGFR = 1 or RAS = 1; otherwise 0
   inputs: EGFR (activates), RAS (activates)
- PTEN: level 1 if p53 = 1; otherwise 0
   inputs: p53 (activates)
- PIP3: level 1 if PI3K = 1 or PTEN = 0; otherwise 0
   inputs: PI3K (activates), PTEN (inhibits)
- PDPKa: otherwise 0
- AktP: level 1 if PIP3 = 1 and PDPK1 = 1; otherwise 0
   inputs: PIP3 (activates), PDPK1 (activates)
- AktM: level 1 if PIP3 = 1 and PDPK1 = 1; otherwise 0
   inputs: PIP3 (activates), PDPK1 (activates)
- SOS: level 1 if EGFR = 1 or ERK = 0; otherwise 0
   inputs: EGFR (activates), ERK (inhibits)
- RAS: level 1 if SOS = 1; otherwise 0
   inputs: SOS (activates)
- RAF: level 1 if RAS = 1; otherwise 0
   inputs: RAS (activates)
- MEK: level 1 if RAF = 1 or PDPK1 = 1; otherwise 0
   inputs: RAF (activates), PDPK1 (activates)
- ERK: level 1 if MEK = 1; otherwise 0
   inputs: MEK (activates)
- RSK: level 1 if ERK = 1; otherwise 0
   inputs: ERK (activates)
- JAK: level 1 if EGFR = 1; otherwise 0
   inputs: EGFR (activates)
- STAT: level 1 if JAK = 1; otherwise 0
   inputs: JAK (activates)